A drug

Properties
Formula: C34H24CaCl2N4O4
Exact mass: 662.0801
Mol weight: 663.5628

Efficacy
Analgesic, Anti-inflammatory

Interactions
DDI search

Class
Anti-inflammatory
DG01504  Nonsteroidal anti-inflammatory drug (NSAID)
DG01906  Anti-inflammatory drug, acetic acid derivatives

The drug described above: Lonazolac calcium salt
KEGG drug D08142
Also called: Argun (TN)

Classification
Anatomical Therapeutic Chemical (ATC) classification > M MUSCULO-SKELETAL SYSTEM > M01 ANTIINFLAMMATORY AND ANTIRHEUMATIC PRODUCTS > M01A ANTIINFLAMMATORY AND ANTIRHEUMATIC PRODUCTS, NON-STEROIDS > M01AB Acetic acid derivatives and related substances > M01AB09 Lonazolac
Drug groups > Anti-inflammatory > DG01504  Nonsteroidal anti-inflammatory drug (NSAID) > DG01906  Anti-inflammatory drug, acetic acid derivatives > DG00749  Lonazolac

Comment
Nonsteroidal anti-inflammatory drug (NSAID)
ATC code: M01AB09
Chemical structure group: DG00749

Cross-references
CAS: 75821-71-5
PubChem: 96024832
ChEBI: 76167
NIKKAJI: J319.142G
